Compound: Amataine
KEGG compound C08433
Also called: Subssesiline

Properties
* Formula: C43H48N4O6
* Exact mass: 716.3574
* Mol weight: 716.86

Cross-references
* CAS: 31148-60-4
* PubChem: 10628
* ChEBI: 2625
* KNApSAcK: C00001684
* NIKKAJI: J2.766.034G
